Compound: 3-Hydroxyestra-1,3,5(10),7-tetraene-16,17-dione 16-oxime
KEGG compound C15087

Properties:
- Formula: C18H19NO3
- Exact mass: 297.1365
- Mol weight: 297.35

Cross-references:
- PubChem: 17396084
- ChEBI: 79606
- J-GLOBAL: J2.792.411E
